A drug

Properties
* Formula: C17H18Br2N4O2
* Exact mass: 467.9797
* Mol weight: 470.16

Efficacy
* Antiseptic (topical)

Name of this drug: Dibrompropamidine (INN)
KEGG drug D07204

Classification
* Anatomical Therapeutic Chemical (ATC) classification > D DERMATOLOGICALS > D08 ANTISEPTICS AND DISINFECTANTS > D08A ANTISEPTICS AND DISINFECTANTS > D08AC Biguanides and amidines > D08AC01 Dibrompropamidine
* Anatomical Therapeutic Chemical (ATC) classification > S SENSORY ORGANS > S01 OPHTHALMOLOGICALS > S01A ANTIINFECTIVES > S01AX Other antiinfectives > S01AX14 Dibrompropamidine

Comment
* Amidines
* ATC code: D08AC01 S01AX14
* Chemical structure group: DG00423

Cross-references
* CAS: 496-00-4
* PubChem: 51091542
* LigandBox: D07204
* NIKKAJI: J238.537F
